EC 3.4.22.B66: caspase-12 (BRENDA)
Class: Hydrolases > Acting on peptide bonds (peptidases) > Cysteine endopeptidases
Synonyms: Casp12, caspase-12

Protein:
- Mus musculus, Homo sapiens [Wang 2010, Li 2010, Ahn 2016]
- C57BL, wild type and p53KO mice; Mus musculus [Yi 2009]
- Casp12 (O08736); Mus musculus [Liu 2014, Kamarehei 2019, Vande Walle 2016]

Activators (+):
- benzene, increase of caspase-12 expression after 12 days of oral benzene treatment to p53KO mice; Mus musculus [Yi 2009]

Function:
- malfunction (carbon tetrachloride-induced apoptosis and liver damage is markedly reduced in caspase-12-deficient mice); Mus musculus [Liu 2014]
- physiological function (caspase-12 is an important upstream messenger in POX-induced apoptosis in EL-4 cells); Mus musculus [Li 2010]
- physiological function (caspase-12 knockout mice also lack caspase-11 expression. Caspase-12 deficiency in both ex vivo-stimulated bone-marrow-derived macrophages and in in vivo-challenged mice fails to increase caspase-1 activation. Release of mature IL-1beta and IL-18 by both the canonical and noncanonical inflammasome pathways is consequently also not enhanced by deletion of caspase-12); Mus musculus [Vande Walle 2016]
- physiological function (caspase-12 plays a pivotal role in carbon tetrachloride-induced hepatic apoptosis through the activation of the downstream effector caspase-3 directly and/or indirectly via capase-9 activation); Mus musculus [Liu 2014]
- physiological function (caspase-12 plays a role in controlling West Nile virus viral infection via the pattern recognition receptor RIG-I. Caspase-12 positively modulates the production of type I interferon by regulating E3 ubiquitin ligase TRIM25-mediated ubiquitination of RIG-I); Mus musculus [Wang 2010]
- physiological function (in mice with experimental autoimmune encephalomyelitis, expression of chaperone CHOP, caspase-12, and protein disulfide isomerase is upregulated in the brain. Elevated levels of caspase-12/CHOP are observed in astrocytes, oligodendrocytes, and microglia in the hippocampus section of experimental autoimmune encephalomyelitis mice); Mus musculus [Kamarehei 2019]

Expression:
- up-regulated (O,O-diethyl-O-4-nitrophenylphosphate up-regulates caspase-12 expression in a dose-dependent manner, and pre-treatment with EGTA, heparin or procaine significantly inhibits O,O-diethyl-O-4-nitrophenylphosphate-induced increase of caspase-12 expression. During the application of 5 nM POX for 0-8 h, caspase-12 expression increases significantly and continuously, and reaches the peak after 8 h treatment. However, caspase-12 expression after treatment with 5 nM POX for 16 h is similar to the control); Mus musculus [Li 2010]
- up-regulated (activation of caspase-12 is detected in the liver at 12 and 24 h after carbon tetrachloride treatment); Mus musculus [Liu 2014]

Localisation:
- endoplasmic reticulum; Homo sapiens [Ahn 2016]
- endoplasmic reticulum (procaspase-12 is predominantly located on the cytoplasmic side of the endoplasmic reticulum); Mus musculus [Liu 2014]
- microsome; Mus musculus [Liu 2014]

Source tissue:
- bone marrow; Mus musculus [Yi 2009]
- EL-4 cell; Mus musculus [Li 2010]
- fibroblast; Mus musculus [Wang 2010]
- hippocampus; Mus musculus [Kamarehei 2019]
- lens epithelium; Homo sapiens [Ahn 2016]
- liver; Mus musculus [Liu 2014]
- MEF cell; Mus musculus [Wang 2010]
- peripheral blood; Mus musculus [Yi 2009]

Subunits:
- x * 36000, active enzyme, SDS-PAGE; Mus musculus [Liu 2014]
- x * 55000, proenzyme, SDS-PAGE; Mus musculus [Liu 2014]

Molecular weight:
- 36000 Da (x * 36000, active enzyme, SDS-PAGE); Mus musculus [Liu 2014]
- 55000 Da (x * 55000, proenzyme, SDS-PAGE); Mus musculus [Liu 2014]

Application:
- medicine (endoplasmic reticulum stress may be associated with apoptosis of lens epithelial cells, resulting in cataract formation in diabetic patients. The expression of calpain and caspase-12 is in highest diabetic cataract patients with proliferative diabetic retinopathy, followed by diabetic cataract patients with nonprolifeative diabetic retinopathy, cataract patients with diabetes mellitus and without diabetic retinopathy, and finally cataract patients without diabetes mellitus); Homo sapiens [Ahn 2016]

Names used:
- Casp12; Mus musculus [Liu 2014]
- caspase-12; Mus musculus [Yi 2009]

References:
[Yi 2009] Yi, J.Y.; Hirabayashi, Y.; Choi, Y.K.; Kodama, Y.; Kanno, J.; Han, J.H.; Inoue, T.; Yoon, B.I. Benzene activates caspase-4 and -12 at the transcription level, without an association with apoptosis, in mouse bone marrow cells lacking the p53 gene (2009), Arch. Toxicol., 83, 795-803.
[Wang 2010] Wang, P.; Arjona, A.; Zhang, Y.; Sultana, H.; Dai, J.; Yang, L.; LeBlanc, P.M.; Doiron, K.; Saleh, M.; Fikrig, E. Caspase-12 controls West Nile virus infection via the viral RNA receptor RIG-I (2010), Nat. Immunol., 11, 912-919.
[Li 2010] Li, L.; Cao, Z.; Jia, P.; Wang, Z. Calcium signals and caspase-12 participated in paraoxon-induced apoptosis in EL4 cells (2010), Toxicol. In Vitro, 24, 728-736.
[Liu 2014] Liu, H.; Wang, Z.; Nowicki, M.J. Caspase-12 mediates carbon tetrachloride-induced hepatocyte apoptosis in mice (2014), World J. Gastroenterol., 20, 18189-18198.
[Ahn 2016] Ahn, Y.; Kim, M.; Chung, S. Calpain and caspase-12 expression in lens epithelial cells of diabetic cataracts (2016), Am. J. Ophthalmol., 167, 31-37 .
[Kamarehei 2019] Kamarehei, M.; Kabudanian Ardestani, S.; Firouzi, M.; Zahednasab, H.; Keyvani, H.; Harirchian, M.H. Increased expression of endoplasmic reticulum stress-related caspase-12 and CHOP in the hippocampus of EAE mice (2019), Brain Res. Bull., 147, 174-182 .
[Vande Walle 2016] Vande Walle, L.; Jimenez Fernandez, D.; Demon, D.; Van Laethem, N.; Van Hauwermeiren, F.; Van Gorp, H.; Van Opdenbosch, N.; Kayagaki, N.; Lamkanfi, M. Does caspase-12 suppress inflammasome activation? (2016), Nature, 534, E1-E4 .